An enzyme

Reactions in KEGG:
* Protopanaxadiol + [Reduced NADPH---hemoprotein reductase] + Oxygen <=> Protopanaxatriol + [Oxidized NADPH---hemoprotein reductase] + H2O (R10591)

Name of this enzyme: Transferred to 1.14.14.121
EC 1.14.13.184
Class: Oxidoreductases > Acting on paired donors, with incorporation or reduction of molecular oxygen > With NADH or NADPH as one donor, and incorporation of one atom of oxygen into the other donor

Comment:
* Transferred entry: protopanaxadiol 6-hydroxylase. Now EC 1.14.14.121, protopanaxadiol 6-hydroxylase

History:
* EC 1.14.13.184 created 2013, deleted 2018
